Protein: WIPF1 (WAS/WASL interacting protein family member 1)
Species: Homo sapiens
Database: PhosphoSitePlus regulatory sites
Protein type: Actin-binding; Motility/polarity/chemotaxis
UniProt: O43516

Modified sites with a known effect (3):
- S154 phosphorylation: PGRFPVPsPGHRSGP | process: cell growth, induced | PMID 28166194
- T398 phosphorylation: TSRALPAtPQLPSRS | process: cell growth, induced | PMID 28166194
- S488 phosphorylation: RNESRSGsNRRERGA | function: molecular association, regulation; protein conformation | process: cytoskeletal reorganization | protein binding: WASP (disrupted) | note: reduces the stability and enhances the mobility of WIP and WASp clusters | PMID 12504004; 24962707
